EC 4.2.3.119: (-)-alpha-pinene synthase (BRENDA) (part 1 of 2)
Reaction: geranyl diphosphate = (-)-alpha-pinene + diphosphate
Class: Lyases > Carbon-oxygen lyases > Acting on phosphates
Synonyms: (-)-alpha-pinene cyclase, (-)-alpha-pinene/(-)-camphene synthase, (-)-limonene/(-)-alpha-pinene synthase, (-)-pinene cyclase, (-)-pinene synthase, ag6, ag9, camphene synthase, cyclase II, LPS, mono-tps, PT1, QH6, TPS-(-)apin1, TPS-(-)bpin2, TPS1, TPS2, TPS3
KEGG pathways: Biosynthesis of secondary metabolites; Monoterpenoid biosynthesis
MetaCyc pathways: fenchol biosynthesis II; monoterpene biosynthesis; oleoresin monoterpene volatiles biosynthesis; trichome monoterpenes biosynthesis

Protein in Abies grandis: ag3 (O24475) [Bohlmann 1997, Hyat 2005]; isoform VI [Gijzen 1991]; studied in [Lewinsohn 1992]; ag11 (Q9M7C9) [Katoh S.;Hyatt D.;Croteau R. 2004]; ag6 (Q948Z0), ag9 (Q9M7D0) [Bohlmann 1999]
Substrates and products in Abies grandis: geranyl diphosphate -> (-)-alpha-pinene + diphosphate (product: products are (-)-alpha-pinene and (-)-beta pinene) [Bohlmann 1997]; geranyl diphosphate -> (-)-alpha-pinene + diphosphate (product: products are 31.9% (-)-alpha-pinene and 63.9% (-)-beta-pinene, plus 4.2% myrcene) [Gijzen 1991]; geranyl diphosphate -> (-)-alpha-pinene + diphosphate (product: about 40% (-)-alpha-pinene and 60% (-)-beta-pinene) [Lewinsohn 1992]; geranyl diphosphate -> (-)-alpha-pinene + diphosphate (product: products are 20% (-)-alpha-pinene, 6% (-)-beta-pinene, 26% (-)-limonene, 37% (-)-9-beta-phellandrene, and about 11% other monoterpenes) [Katoh S.;Hyatt D.;Croteau R. 2004]; geranyl diphosphate -> (-)-alpha-pinene + diphosphate products are 29% (-)-alpha-pinene, 63% (-)-beta-pinene, 1.8% myrcene, 3.6% limonene [Hyat 2005]; geranyl diphosphate -> (-)-alpha-pinene + diphosphate (product: 42% terpinolene, 18% (-)-alpha-pinene, 11% (-)-limonene, 10% (-)-beta-pinene plus several minor products) [Bohlmann 1999]; geranyl diphosphate -> (-)-alpha-pinene + diphosphate (product: products are 54% (-)-(1S,4R)-camphene, followed by 32% (-)-(1S,5S)-alpha-pinene and 7% (-)-(4S)-limonene. (+)-alpha-pinene is produced to about 5% of (-)-alpha-pinene) [Bohlmann 1999]; entire product set is derived in stereochemically consistent fashion via (-)-3S-linalyl diphosphate as intermediate [Bohlmann 1999]
Metals and ions in Abies grandis: Mg2+ (very poor substitute for Mn2+) [Lewinsohn 1992]; Mn2+ (absolutely required, Km value 0.03 mM) [Lewinsohn 1992]; Cu2+, Cd2+, Co2+, Ni2+ and Zn2+ are ineffective [Lewinsohn 1992]
Activators (+) in Abies grandis: activity increases upon stem wounding [Bohlmann 1997]; enzyme activity increases upon wounding [Gijzen 1991]
Inhibitors (-) in Abies grandis: 4-hydroxymercuribenzoate [Lewinsohn 1992]; alpha-pinene [Lewinsohn 1992]; diethyldicarbonate [Lewinsohn 1992]; diphosphate [Lewinsohn 1992]; phosphate [Lewinsohn 1992]
IC50 in Abies grandis: 0.0019 mM for 4-hydroxymercuribenzoate (pH 7.8, temperature not specified in the publication) [Lewinsohn 1992]; 0.17 mM for diphosphate (pH 7.8, temperature not specified in the publication) [Lewinsohn 1992]; 0.64 mM for diethyldicarbonate (pH 7.8, temperature not specified in the publication) [Lewinsohn 1992]; 51 mM for phosphate (pH 7.8, temperature not specified in the publication) [Lewinsohn 1992]
KM in Abies grandis: 0.006 mM for geranyl diphosphate (pH 7.8, temperature not specified in the publication) [Lewinsohn 1992]
Localisation in Abies grandis: chloroplast [Hyat 2005]
Source tissue in Abies grandis: stem (activity increases upon stem wounding) [Bohlmann 1997]; stem (sapling stem) [Gijzen 1991]; stem [Lewinsohn 1992]
Post-translational modification in Abies grandis: proteolytic modification (sequence contains a putative N-terminal plastid targeting signal) [Bohlmann 1997]; proteolytic modification (sequence contains a putative N-terminal targeting peptide) [Bohlmann 1999]; proteolytic modification (sequence contains a putative plastid targeting signal) [Bohlmann 1999]
Variants in Abies grandis: to elucidate critical amino acids involved in determining monoterpene product distribution, a combination of domain swapping and reciprocal site-directed mutagenesis was carried out between (-)-(4S)-limonene synthase LS and (-)-(4S)-limonene/(-)-(1S, 5S)-alpha-pinene synthase LPS. Amino acids in the predicted D through F helix regions are critical for product determination. Chimera consisting of N-terminal 218 residues of LS plus corresponding C-terminus of LPS produces 20.7% alpha-pinene, 11.2% sabinene, 7.1% beta-pinene, 25.6% limonene, 35.4% beta-phellandrene, with 42.8% relative activity. Chimera consisting of N-terminal 518 residues of LS plus corresponding C-terminus of LPS produces 6.4% alpha-pinene, 1.5% sabinene, 11% beta-pinene, 64.1% limonene, 17% beta-phellandrene, with 101% relative activity. Chimera consisting of N-terminal 442 residues of LPS plus corresponding C-terminus of LS produces 11% alpha-pinene, 1.4% sabinene, 6.3% beta-pinene, 47.9% limonene, 33.3% beta-phellandrene, with 41.7% relative activity [Katoh S.;Hyatt D.;Croteau R. 2004]; C372S replacement with corresponding residue of (-)-camphene synthase, 97% of wild-type activity. Mutant produces an increased proportion of (-)-alpha-pinene and a correspondingly decreased proportion of (-)-beta-pinene, while the levels of total pinenes remains relatively constant [Hyat 2005]; C372S/C480S replacement with corresponding residue of (-)-camphene synthase, 72% of wild-type activity. Mutant produces an increased proportion of (-)-alpha-pinene and a correspondingly decreased proportion of (-)-beta-pinene [Hyat 2005]; C372S/F597W replacement with corresponding residue of (-)-camphene synthase, 100% of wild-type activity. Mutant produces an increased proportion of (-)-alpha-pinene and a correspondingly decreased proportion of (-)-beta-pinene [Hyat 2005]; C372S/F597W/S485C/F597W replacement with corresponding residue of (-)-camphene synthase, 99% of wild-type activity. Mutant produces about 80%(-)-alpha-pinene and 10% (-)-beta-pinene [Hyat 2005]; C372S/S485C replacement with corresponding residue of (-)-camphene synthase, 92% of wild-type activity. Mutant produces an increased proportion of (-)-alpha-pinene and a correspondingly decreased proportion of (-)-beta-pinene [Hyat 2005]; C480S replacement with corresponding residue of (-)-camphene synthase, 97% of wild-type activity. Mutant produces an increased proportion of (-)-alpha-pinene and a correspondingly decreased proportion of (-)-beta-pinene, while the levels of total pinenes remains relatively constant [Hyat 2005]
Variants in Abies grandis: C480S/F597W replacement with corresponding residue of (-)-camphene synthase, 7% of wild-type activity. Mutant produces an increased proportion of (-)-alpha-pinene and a correspondingly decreased proportion of (-)-beta-pinene [Hyat 2005]; C480S/S485C replacement with corresponding residue of (-)-camphene synthase, 70% of wild-type activity. Mutant produces an increased proportion of (-)-alpha-pinene and a correspondingly decreased proportion of (-)-beta-pinene [Hyat 2005]; F597W replacement with corresponding residue of (-)-camphene synthase, 73% of wild-type activity. Mutant produces an increased proportion of (-)-alpha-pinene and a correspondingly decreased proportion of (-)-beta-pinene, while the levels of total pinenes remains relatively constant [Hyat 2005]; replacement of selected amino acid residues in (-)-pinene synthase with the corresponding residues from (-)-camphene synthase in an effort to identify the amino acids responsible for the catalytic diVerences. The approach produces an enzyme in which more than half of the product is channeled through an alternative pathway. Several (-)-pinene synthase to (-)-camphene synthase amino acid substitutions are necessary before catalysis is significantly altered [Hyat 2005]; S485C replacement with corresponding residue of (-)-camphene synthase, 100% of wild-type activity. Mutant produces an increased proportion of (-)-alpha-pinene and a correspondingly decreased proportion of (-)-beta-pinene, while the levels of total pinenes remains relatively constant [Hyat 2005]; S485C/F597W replacement with corresponding residue of (-)-camphene synthase, 68% of wild-type activity. Mutant produces an increased proportion of (-)-alpha-pinene and a correspondingly decreased proportion of (-)-beta-pinene [Hyat 2005]
Subunits in Abies grandis: x * 71500, calculated [Bohlmann 1997]; x * 62000, SDS-PAGE [Gijzen 1991]; monomer (1 * 62000, SDS-PAGE) [Lewinsohn 1992]; x * 70750, calculated [Bohlmann 1999]
Molecular weight in Abies grandis: 71500 Da (x * 71500, calculated) [Bohlmann 1997]; 62000 Da (x * 62000, SDS-PAGE) [Gijzen 1991]; 62000 Da (1 * 62000, SDS-PAGE) [Lewinsohn 1992]; 63000 Da (gel filtration) [Lewinsohn 1992]; 70750 Da (x * 70750, calculated) [Bohlmann 1999]
pH optimum in Abies grandis: 7.8 [Lewinsohn 1992]
pH range in Abies grandis: 7 (80% of maximum activity) [Lewinsohn 1992]; 8.3 (80% of maximum activity) [Lewinsohn 1992]
Temperature optimum in Abies grandis: 42 °C [Lewinsohn 1992]
Storage in Abies grandis: purified enzyme, stable at 4°C, in 50 mM Hepes, pH 7.8, for at least 3 weeks, at -20°C, stable for sevceral months [Lewinsohn 1992]
Crystal structure in Abies grandis: modeling of amino acid sequence onto the crystal structures of tobacco 5-epi-aristolochene synthase and bornyl diphosphate synthase and comparison with (-)-camphene synthase [Hyat 2005]
Cloning in Abies grandis: expression in Escherichia coli [Hyat 2005, Bohlmann 1999]
Purification in Abies grandis: partial [Gijzen 1991]
Renaturation in Abies grandis: renaturation after SDS-PAGE in 1% Tween 20 [Lewinsohn 1992]
Names used in Abies grandis: (-)-limonene/(-)-alpha-pinene synthase [Katoh S.;Hyatt D.;Croteau R. 2004]; LPS [Katoh S.;Hyatt D.;Croteau R. 2004]; (-)-pinene synthase [Hyat 2005]; ag6 [Bohlmann 1999]; ag9 [Bohlmann 1999]; camphene synthase [Bohlmann 1999]

Protein in Salvia officinalis: studied in [Wagschal 1994, Croteau 1987, Croteau 1989, Pyun 1994, McGeady 1995, Gambliel 1984]; isoform cyclase II [Croteau 1988]
Substrates and products in Salvia officinalis: geranyl diphosphate -> (-)-alpha-pinene + diphosphate (product: 25% (-)-alpha-pinene, 31% (-)-camphene, 24% (-)beta-pinene) [Wagschal 1994]; product distribution varies with deuterium substitution at C4 and C10 of substrate. Kinetic isotope effects strongly indicate multiple bicyclic olefin production through the partitioning of common carbocation intermediates [Wagschal 1994]; geranyl diphosphate -> (-)-alpha-pinene + diphosphate (product: main products are (-)-alpha-pinene, (-)-beta-pinene and camphene. Primary deuterium isotope effects suggest that (-)-alpha-pinene and (-)-beta-pinene derive from alternative deprotonation of a common enzymatic intermediate) [Croteau 1987]; (3R)-linalyl diphosphate -> (+)-alpha-pinene + diphosphate ((3S)-enantiomer is preferred over (3R)-enantiomer; product: products are (-)-camphene and (-)alpha-pinene) [Croteau 1988]; (3R)-linalyl diphosphate -> (-)-alpha-pinene + diphosphate (product: products are (-)-alpha-pinene, (-)-beta-pinene, and (-)-camphene) [Croteau 1988]; (3S)-linalyl diphosphate -> (+)-alpha-pinene + diphosphate ((3S)-enantiomer is preferred over (3R)-enantiomer; product: products are (+)-camphene and (+)alpha-pinene) [Croteau 1988]; (3S)-linalyl diphosphate -> (-)-alpha-pinene + diphosphate (product: products are (-)-alpha-pinene, (-)-beta-pinene, and (-)-camphene) [Croteau 1988]; geranyl diphosphate -> (-)-alpha-pinene + diphosphate (product: products are (-)-alpha-pinene, (-)-beta-pinene, and (-)-camphene) [Croteau 1988, Pyun 1994]; geranyl diphosphate -> (-)-alpha-pinene + diphosphate (product: products are (-)-camphene and (-)alpha-pinene) [Croteau 1988]; substrates geranyl, neryl, and (3S)-linalyl diphosphate yield exclusively the (-)-isomer series, whereas (3R)-linalyl diphosphate affords the (+)-isomers at low rates [Croteau 1988]; neryl diphosphate -> (-)-alpha-pinene + diphosphate (product: products are (-)-alpha-pinene, (-)-beta-pinene, and (-)-camphene) [Croteau 1988]; neryl diphosphate -> (-)-alpha-pinene + diphosphate (product: products are (-)-camphene and (-)alpha-pinene) [Croteau 1988]; (3R)-linalyl diphosphate -> (-)-alpha-pinene + diphosphate (product: products are 17% (-)-alpha-pinene, 9% beta-pinene, 3% camphene, 28% limonene, 9% terpinolene, 23% myrcene, 3% cis-ocimene, 13% trans-ocimene) [Croteau 1989]; (3S)-linalyl diphosphate -> (-)-alpha-pinene + diphosphate (product: products are 15% (-)-alpha-pinene, 18% beta-pinene, 12% camphene, 11% limonene, 6% terpinolene, 23% myrcene, 3% cis-ocimene, 8% trans-ocimene) [Croteau 1989]
Substrates and products in Salvia officinalis: geranyl diphosphate -> (-)-alpha-pinene + diphosphate (product: products are 28% (-)-alpha-pinene, 35% beta-pinene, 24% camphene, 5% limonene, 2% terpinolene, 6% myrcene) [Croteau 1989]; reaction follows a cisoid, anti-endo-pattern. In the case of geranyl diphosphate, a preassociation mechanism is suggested in which optimum folding of the terpenyl chain precedes the initial ionization step. The alternate substrates are ionized by the cyclases prior to their achieving the optimum orientation for bicyclization [Croteau 1989]; neryl diphosphate -> (-)-alpha-pinene + diphosphate (product: products are 18% (-)-alpha-pinene, 18% beta-pinene, 12% camphene, 42% limonene, 9% terpinolene, 9% myrcene) [Croteau 1989]; enzymes removes the C4-proS-hydrogen of the substrate, the C3 proton of the corresponding pinyl cation, with a stereoselectivity exceeding 78% in the formation of (-)-alpha-pinene [Pyun 1994]; (RS)-alpha-terpinyl diphosphate -> limonene + diphosphate (product: about 90% limonene, 10% terpinolene) [McGeady 1995]; geranyl diphosphate -> (-)-alpha-pinene + diphosphate (product: reaction proceeds via (3S)-linalyl diphosphate and the (4S)-alpha-terpinyl cation. Products are (-)-alpha-pinene, (-)-beta-pinene and lesser amounts of related olefins) [McGeady 1995]; geranyl diphosphate -> (-)-alpha-pinene + diphosphate (product: products are (-)-camphene, (-)-alpha-pinene, (-)-beta-pinene, (-)-limonene and myrcene) [Gambliel 1984]; each product exhibits the same absolute configuration at the center derived from C-6 of geranyl diphosphate, i e. the isopropylidene-substituted carbon [Gambliel 1984]
Metals and ions in Salvia officinalis: Mg2+ (preferred divalent cation, Km value about 3 mM) [McGeady 1995]; Mg2+ (or Mn2+, required. Mg2+ is preferred over Mn2+) [Gambliel 1984]; Mn2+ (or Mn2+, required. Mg2+ is preferred over Mn2+, Mn2+ shows 60-70% of the activity with Mg2+) [Gambliel 1984]
Inhibitors (-) in Salvia officinalis: (+)-(1R)-N,N,4-trimethyl-3-cyclohexenamine (aza-analogue of terpenyl cation, uncompetitive) [McGeady 1995]; (+)-dimethyl-[(1R)-4-methylcyclohex-3-en-1-yl]sulfonium iodide (thia-analogue of terpenyl cation, uncompetitive) [McGeady 1995]; (-)-(1S)-N,N,4-trimethyl-3-cyclohexenamine (aza-analogue of terpenyl cation, uncompetitive) [McGeady 1995]; (-)-dimethyl-[(1S)-4-methylcyclohex-3-en-1-yl]sulfonium iodide (thia-analogue of terpenyl cation, uncompetitive) [McGeady 1995]; 4-hydroxymercuribenzoate [Gambliel 1984]; diphosphate [Gambliel 1984]; N-ethylmaleimide [Gambliel 1984]
Ki in Salvia officinalis: 0.0016 mM for (-)-(1S)-N,N,4-trimethyl-3-cyclohexenamine (pH 6.8, 31°C, presence of diphosphate) [McGeady 1995]; 0.0031 mM for (+)-dimethyl-[(1R)-4-methylcyclohex-3-en-1-yl]sulfonium iodide (pH 6.8, 31°C) [McGeady 1995]; 0.0046 mM for (+)-(1R)-N,N,4-trimethyl-3-cyclohexenamine (pH 6.8, 31°C, presence of diphosphate) [McGeady 1995]; 0.0063 mM for (-)-dimethyl-[(1S)-4-methylcyclohex-3-en-1-yl]sulfonium iodide (pH 6.8, 31°C, presence of diphosphate) [McGeady 1995]; 0.007 mM for (+)-dimethyl-[(1R)-4-methylcyclohex-3-en-1-yl]sulfonium iodide (pH 6.8, 31°C, presence of diphosphate) [McGeady 1995]; 0.0087 mM for (-)-dimethyl-[(1S)-4-methylcyclohex-3-en-1-yl]sulfonium iodide (pH 6.8, 31°C) [McGeady 1995]
KM in Salvia officinalis: 0.0023 mM for neryl diphosphate (pH 7.2, 30°C) [Croteau 1988]; 0.0031 mM for geranyl diphosphate (pH 7.2, 30°C) [Croteau 1988]; 0.0036 mM for (3S)-linalyl diphosphate (pH 7.2, 30°C) [Croteau 1988]; 0.0036 mM for (3R)-linalyl diphosphate (pH 7.2, 30°C) [Croteau 1988]; 0.0021 mM for neryl diphosphate (pH 6.5, 30°C) [Croteau 1989]; 0.003 mM for geranyl diphosphate (pH 6.5, 30°C) [Croteau 1989]; 0.0035 mM for (3S)-linalyl diphosphate (pH 6.5, 30°C) [Croteau 1989]; 0.0035 mM for (3R)-linalyl diphosphate (pH 6.5, 30°C) [Croteau 1989]; 0.0016 mM for geranyl diphosphate (pH 6.8, 31°C) [McGeady 1995]; 0.009 mM for (RS)-alpha-terpinyl diphosphate (pH 6.8, 31°C) [McGeady 1995]
Localisation in Salvia officinalis: soluble [Gambliel 1984]
Source tissue in Salvia officinalis: leaf (immature leaf) [Gambliel 1984]
Molecular weight in Salvia officinalis: 95000 Da (gel filtration) [Gambliel 1984]
pH optimum in Salvia officinalis: 6 [Gambliel 1984]
pI in Salvia officinalis: 4.5 (or below, isoelectric focusing) [Gambliel 1984]
Names used in Salvia officinalis: cyclase II [Croteau 1988, Pyun 1994, Gambliel 1984]; (-)-pinene cyclase [Croteau 1989]

Protein in Pinus taeda: isoform synthase I [Phillips 1999]; PT1 (Q84KL6) [Phillips 2003, Tashiro 2016, Tashiro 2018]; PT1 (Q84KL6) (isoform PT1) [Kang 2014]
Natural substrates and products in Pinus taeda: geranyl diphosphate -> (-)-alpha-pinene + diphosphate [Tashiro 2016, Tashiro 2018]
Substrates and products in Pinus taeda: geranyl diphosphate -> (-)-alpha-pinene + diphosphate (product: main product, plus lower amounts of (-)-beta-pinene) [Phillips 1999]; geranyl diphosphate -> (-)-alpha-pinene + diphosphate (product: products are 79% (-)-alpha-pinene, 4.25 (-)-beta-pinene, almost racemic mixtures of camphene and limonene and small amounts of (+)-alpha-pinene and (+)-beta-pinene) [Phillips 2003]
Metals and ions in Pinus taeda: K+ (required, Km value 7.5 mM) [Phillips 1999]; Mn2+ (absolutely required) [Phillips 1999]; not effective: Li+, Na+, Rb+, Cs+ [Phillips 1999]; K+ (required for optimum activity, NH4+ may substitute) [Phillips 2003]; Mg2+ (or Mn2+, required. 67% of reaction velocity with Mn2+) [Phillips 2003]; Mn2+ (or Mg2+, required. Mn2+ is preferred) [Phillips 2003]; NH4+ (may substitute for K+ for optimum activity) [Phillips 2003]; Mg2+ (required) [Tashiro 2016]; Mg2+ (required, activates, kinetics of wild-type and Q457L and Q457I mutant enzymes, overview) [Tashiro 2018]; no manganese dependency, activity of wild-type and Q457L and Q457I mutant enzymes in the absence or presence of 0.01 mM manganese is similar [Tashiro 2018]
Inhibitors (-) in Pinus taeda: geranyl diphosphate (substrate inhibition above 0.05 mM) [Phillips 1999]
KM in Pinus taeda: 0.0014 mM for geranyl diphosphate (pH 6.5, 31°C) [Phillips 2003]; 0.0014 mM for geranyl diphosphate (pH and temperature not specified in the publication) [Tashiro 2016]
Function in Pinus taeda: malfunction (mutation Q456L in the alpha-domain (catalytic domain) causes a reduction in pigmentation (PSmut)) [Tashiro 2016]; Q457 is located on helix F, which supports a part of the catalytic core and is proximate to the highly conserved residues Y455 and E458 [Tashiro 2016]; malfunction (replacement of residue Q457 with three other amino acids I, K, and V, elevates the activity of the enzyme, while Q457P shows reduced activity) [Tashiro 2018]; Q457 is located on helix F, which supports a part of the catalytic core and is proximate to the highly conserved residues Y455 and E458. Residue Q457 is important for catalytic activity [Tashiro 2018]
Source tissue in Pinus taeda: stem [Phillips 1999]
Post-translational modification in Pinus taeda: proteolytic modification (sequence contains a putative transit peptide) [Phillips 2003]
Variants in Pinus taeda: H346Y (site-directed mutagenesis, mutation in the alpha-domain (catalytic domain), no phenotype, similar to wild-type) [Tashiro 2016]; estalishment of a pinene production system in recombinant Escherichia coli by coexpression of (-)-alpha-pinene synthase from Pinus paeda and Abies grandis GPPS, as well as farnesyl diphosphate synthase mutant IspA(S80F) from Escherichia coli. The isolated alpha-pinene synthase variant PSmut outperforms the wild-type (parent) enzyme in multiple contexts in Escherichia coli and cyanobacteria. The purified variant exhibits drastically altered metal dependency, enabling to keep the activity in the cytosol that is manganese-deficient. Coexpression of this variant with mevalonate pathway enzymes, isopentenyl diphosphate isomerase, and GPP synthase yield 140 mg/l pinene in a flask culture. Screening for PS mutants with higher cellular activity and production method optimization, overview [Tashiro 2016]; Q456L (site-directed mutagenesis, mutation in the alpha-domain (catalytic domain), the mutant shows a reduction in pigmentation (PSmut) but shows improved catalytic activity) [Tashiro 2016]; Q456K (site-directed mutagenesis, mutation in the alpha-domain (catalytic domain), the mutant shows increased catalytic activity compared to the wild-type) [Tashiro 2018]; Q456L (site-directed mutagenesis, mutation in the alpha-domain (catalytic domain), the mutant shows increased catalytic activity compared to the wild-type) [Tashiro 2018]; Q456P (site-directed mutagenesis, mutation in the alpha-domain (catalytic domain), the mutant shows 50% reduced catalytic activity compared to the wild-type) [Tashiro 2018]; Q456V (site-directed mutagenesis, mutation in the alpha-domain (catalytic domain), the mutant shows increased catalytic activity compared to the wild-type) [Tashiro 2018]
Subunits in Pinus taeda: x * 64500, SDS-PAGE of recombinant protein lacking transit peptide [Phillips 2003]
Molecular weight in Pinus taeda: 65000 Da (gel fitration) [Phillips 1999]; 64500 Da (x * 64500, SDS-PAGE of recombinant protein lacking transit peptide) [Phillips 2003]
pH optimum in Pinus taeda: 6.1 [Phillips 1999]; 7 [Phillips 2003]
pH range in Pinus taeda: 5.7 (half-maximal activity) [Phillips 1999]; 7.9 (half-maximal activity) [Phillips 1999]; 6.2 (half-maximal reaction velocity) [Phillips 2003]; 7.8 (half-maximal reaction velocity) [Phillips 2003]
Cloning in Pinus taeda: expression in Escherichia coli [Phillips 2003]; expression in Corynebacterium glutamicum [Kang 2014]; gene PT1, recombinant expression of His-tagged enzyme from codon-optimized gene in Escherichia coli cytosol, coexpression of prenyltransferases GPP synthase and FPP synthase [Tashiro 2016]
Application in Pinus taeda: synthesis (co-expression with over-expressed native 1-deoxy-D-xylulose-5-phosphate synthase and isopentenyl diphosphate isomerase from Corynebacterium glutamicum plus geranyl diphosphate synthase from Abies grandis leads to synthesis of up to 27 microg alpha-pinene per g cell weight) [Kang 2014]
Names used in Pinus taeda: PT1 [Kang 2014, Tashiro 2016, Tashiro 2018]; pinene-synthase [Tashiro 2016]

Protein in Gossypium hirsutum: TPS3 (U5N0S4) (isoform TPS3) [Yang 2013]; TPS3 (U5N0S4) [Huang 2013]
Substrates and products in Gossypium hirsutum: geranyl diphosphate -> alpha-pinene + diphosphate (product: products are 77% alpha-pinene + 14.7% beta-pinene + 5.5 beta-phellandrene) [Yang 2013]; geranyl diphosphate -> alpha-pinene + diphosphate (product: products are 90% alpha-pinene, 10% beta-pinene) [Huang 2013]
KM in Gossypium hirsutum: 0.793 mM for geranyl diphosphate (30°C, pH not specified in the publication) [Yang 2013]
Function in Gossypium hirsutum: physiological function (in isoform TPS3-silenced plants, alpha-pinene, beta-pinene and beta-phellandrene contents decrease by more than 80%, whereas beta-myrcene is unchanged) [Yang 2013]
Expression in Gossypium hirsutum: up-regulated (expression is induced upon wounding or methyljasmonate treatment) [Yang 2013]; up-regulated (upon methyljasmonate treatment, expression is significantly induced in medium and old leaves) [Huang 2013]
Localisation in Gossypium hirsutum: chloroplast (sequence contains a chloroplasttarget signl of 51 amino acids) [Huang 2013]
Source tissue in Gossypium hirsutum: cotyledon [Yang 2013]; hypocotyl [Yang 2013]; leaf [Yang 2013]; pericarp [Yang 2013]; plant ovule [Yang 2013]; leaf (high expression in young leaf, lower expression in medium and old leaves) [Huang 2013]; root (trace expression) [Huang 2013]
Subunits in Gossypium hirsutum: x * 69400, calculated [Huang 2013]
Molecular weight in Gossypium hirsutum: 69400 Da (x * 69400, calculated) [Huang 2013]
pI in Gossypium hirsutum: 5.8 (calculated) [Huang 2013]
Names used in Gossypium hirsutum: TPS3 [Yang 2013]; TPS2 [Huang 2013]

Protein in Wurfbainia villosa: A0A2Z4K4P3 (i.e. Wurfbainia villosa) [Wang 2018]
Natural substrates and products in Wurfbainia villosa: geranyl diphosphate -> alpha-pinene + diphosphate [Wang 2018]
Substrates and products in Wurfbainia villosa: geranyl diphosphate -> alpha-pinene + diphosphate (stereochemistry of the product is not specified in the publication) [Wang 2018]; enzyme AvTPS1 (AvPS or pinene synthase) catalyzes GPP to form alpha-pinene and beta-pinene, the enzyme produces 63% beta-pinene as the major product [Wang 2018]
Metals and ions in Wurfbainia villosa: Mg2+ (required) [Wang 2018]
Function in Wurfbainia villosa: evolution (the enzyme belongs to the TPS superfamily of enzymes) [Wang 2018]; integrative volatile terpenoid profiling and transcriptomics analysis for mining the corresponding genes involved in volatile terpenoid biosynthesis, overview [Wang 2018]; physiological function (AvPS (AvTPS1) is not responsible for pinene biosynthesis in the seeds of Amomum villosum, no expression of this gene is detected in the seeds, and the expression of AvPS is not in accordance with the accumulation pattern of pinene in the leaves. But alpha-pinene is widely distributed throughout almost the whole plant, i.e. roots, creeping stems, leaves, pericarp, and seeds. beta-Pinene is found in all the tissues, except seeds. Pinene is a naturally occurring constituent of the essential oils in many plant species that has a relevant role in insect repellency and allelopathy (inhibiting root growth of the tested weed species). Gene AvPS is highly expressed in pericarp, the exterior tissue protecting the fruits against biotic stress, AvPS might be the gene involved in biotic defense in Amonum villosum) [Wang 2018]
Source tissue in Wurfbainia villosa: not in leaves and seeds [Wang 2018]; pericarp [Wang 2018]
Cloning in Wurfbainia villosa: integrative volatile terpenoid profiling and transcriptomics analysis for mining the corresponding genes involved in volatile terpenoid biosynthesis, overview [Wang 2018]
Names used in Wurfbainia villosa: AvPS [Wang 2018]; AvTPS1 [Wang 2018]; cf. EC 4.2.3.120, 4.2.3.121, and 4.2.3.122 [Wang 2018]; pinene synthase [Wang 2018]; TPS1 [Wang 2018]

References:
[Bohlmann 1997] Bohlmann, J.; Steele C.L.; Croteau, R. Monoterpene synthases from grand fir (Abies grandis): cDNA isolation, characterization, and functional expression of myrcene synthase, (-)-(4S)-limonene synthase, and (-)-(1S,5S)-pinene synthase (1997), J. Biol. Chem., 272, 21784-21792.
[Gijzen 1991] Gijzen, M.; Lewinsohn, E.; Croteau, R Characterization of the constitutive and wound-inducible monoterpene cyclases of grand fir (Abies grandis) (1991), Arch. Biochem. Biophys., 289, 267-273.
[Wagschal 1994] Wagschal, K.C.; Pyun H.J.; Coates, R.M.; Croteau, R.; Arch. Biochem. Biophys. 308, 477-487 (1994) Monoterpene biosynthesis: Isotope effects associates with bicyclic olefin formation catalyzed by pinene synthases from sage (Salvia officinalis)
[Croteau 1987] Croteau, R.; Wheeler, C.J. Isotopically sensitive branching in the formation of cyclic monoterpenes: Proof that (-)-alpha-pinene and (-)-beta-pinene are synthesized by the same monoterpene cyclase via deprotonation of a common intermediate (1987), Biochemistry, 26, 5383-5389.
[Croteau 1988] Croteau, R.; Satterwhite, D.M.; Cane, D.E.; Chang, C.C. Biosynthesis of monoterpenes: Enantioselectivity in the enzymatic cyclization of (+)- and (-)-linalyl pyrophospahte to (+)- and (-) pinene and (+)- and (-)-camphene (1988), J. Biol. Chem., 263, 10063-10071.
[Croteau 1989] Croteau, R.; Satterwhite, D.M. Biosynthesis of monoterpenes: Stereochemical implications of acyclic and monocyclic olefin formation by (+)- and (-)-pinene cyclases from sage (1989), J. Biol. Chem., 264, 15309-15315.
[Lewinsohn 1992] Lewinsohn, E.; Gijzen, M.; Croteau, R. Wound-inducible pinene cyclase from grand fir: Purification, characterization, and renaturation after SDS-PAGE (1992), Arch. Biochem. Biophys., 293, 167-173.
[Pyun 1994] Pyun, H.J.; Wagschal, K.C.; Jung, D.; Coates, R.M.; Croteau, R. Stereochemistry of the proton elimination in the formation of (+)- and (-)-alpha-pinene by monoterpene cyclases from sage (Salvia officinalis) (1994), Arch. Biochem. Biophys., 308, 488-496.
[Katoh S.;Hyatt D.;Croteau R. 2004] Katoh S.;Hyatt D.;Croteau R. Altering product outcome in Abies grandis (-)-limonene synthase and (-)-limonene/(-)-alpha-pinene synthase by domain swapping and directed mutagenesis (2004), Arch. Biochem. Biophys., 425, 65-76.
[Hyat 2005] Hyat, D.C.; Croteau, R. Mutational analysis of a monoterpene synthase reaction: altered catalysis through directed mutagenesis of (-)-pinene synthase from Abies grandis (2005), Arch. Biochem. Biophys., 439, 222-233.
[Bohlmann 1999] Bohlmann, J.; Phillips, M.; Ramachandiran, V.; Katoh, S.; Croteau, R. cDNA cloning, characterization, and functional expression of four new monoterpene synthase members of the Tpsd gene family from grand fir (Abies grandis) (1999), Arch. Biochem. Biophys., 368, 232-243.
[McGeady 1995] McGeady, P.; Croteau, R. Isolation and characterization of an active-site peptide from a monoterpene cyclase labeled with a mechanism-based inhibitor (1995), Arch. Biochem. Biophys., 317, 149-155.
[Phillips 1999] Phillips, M.; Savage, T.; Croteau, R. Monoterpene synthases of loblolly pine (Pinus taeda) produce pinene isomers and enantiomers (1999), Arch. Biochem. Biophys., 372, 197-204.
[Phillips 2003] Phillips, M.A.; Wildung, M.R.; Williams, D.C.; Hyatt, D.C.; Croteau, R. cDNA isolation, functional expression, and characterization of (+)-alpha-pinene synthase and (-)-alpha-pinene synthase from loblolly pine (Pinus taeda): stereocontrol in pinene biosynthesis (2003), Arch. Biochem. Biophys., 411, 267-276.
[Gambliel 1984] Gambliel, H.; Croteau, R. Pinene cyclases I and II. Two enzymes from sage (Salvia officinalis) which catalyze stereospecific cyclizations of geranyl pyrophosphate to monoterpene olefins of opposite configuration (1984), J. Biol. Chem., 259, 740-748.
[Kang 2014] Kang, M.K.; Eom, J.H.; Kim, Y.; Um, Y.; Woo, H.M. Biosynthesis of pinene from glucose using metabolically-engineered Corynebacterium glutamicum (2014), Biotechnol. Lett., 36, 2069-2077.
[Yang 2013] Yang, C.Q.; Wu, X.M.; Ruan, J.X.; Hu, W.L.; Mao, Y.B.; Chen, X.Y.; Wang, L.J. Isolation and characterization of terpene synthases in cotton (Gossypium hirsutum) (2013), Phytochemistry, 96, 46-56.
[Huang 2013] Huang, X.; Xiao, Y.; Koellner, T.G.; Zhang, W.; Wu, J.; Wu, J.; Guo, Y.; Zhang, Y. Identification and characterization of (E)-beta-caryophyllene synthase and alpha/alpha-pinene synthase potentially involved in constitutive and herbivore-induced terpene formation in cotton (2013), Plant Physiol. Biochem., 73, 302-308.
[Tashiro 2016] Tashiro, M.; Kiyota, H.; Kawai-Noma, S.; Saito, K.; Ikeuchi, M.; Iijima, Y.; Umeno, D. Bacterial production of pinene by a laboratory-evolved pinene-synthase (2016), ACS Synth. Biol., 5, 1011-1020 .
[Tashiro 2018] Tashiro, M.; Ono, K.; Kimura, Y.; Kawai-Noma, S.; Saito, K.; Umeno, D. Tweezing the cofactor preference of gymnosperm pinene synthase (2018), Biosci. Biotechnol. Biochem., 82, 1058-1061 .
[Wang 2018] Wang, H.; Ma, D.; Yang, J.; Deng, K.; Li, M.; Ji, X.; Zhong, L.; Zhao, H. An integrative volatile terpenoid profiling and transcriptomics analysis for gene mining and functional characterization of AvBPPS and AvPS involved in the monoterpenoid biosynthesis in Amomum villosum (2018), Front. Plant Sci., 9, 846 .